Olfr803 (MGI:MGI:3030637)
Organism: Mus musculus
Type: Gene Ontology causal activity model

Annotated activities:
- Or6c3b acts causally upstream of or within sensory perception of smell [sequence alignment: PMID 14611657]
- Or6c3b acts causally upstream of or within G protein-coupled receptor signaling pathway [sequence alignment: PMID 14611657]
- Or6c3b has olfactory receptor activity [sequence alignment: PMID 14611657]
Other statements:
- Or6c3b (located in membrane) [sequence alignment: PMID 14611657]